L-Glutamate 5-semialdehyde
KEGG compound C01165
Also called: L-Glutamate gamma-semialdehyde

## Properties
  Formula: C5H9NO3
  Exact mass: 131.0582
  Mol weight: 131.13

## Reactions
  L-Glutamate 5-semialdehyde + NAD+ + H2O <=> L-Glutamate + NADH + H+ (R00245, EC 1.2.1.88)
  L-Ornithine + 2-Oxoglutarate <=> L-Glutamate 5-semialdehyde + L-Glutamate (R00667, EC 2.6.1.13)
  L-Ornithine + 2-Oxo acid <=> L-Glutamate 5-semialdehyde + L-Amino acid (R01343, EC 2.6.1.13)
  L-Glutamate 5-semialdehyde + Orthophosphate + NADP+ <=> L-Glutamyl 5-phosphate + NADPH + H+ (R03313, EC 1.2.1.41)
  L-Glutamate 5-semialdehyde <=> (S)-1-Pyrroline-5-carboxylate + H2O (R03314)
  L-Arginine + 2-Oxoglutarate + Oxygen <=> L-Glutamate 5-semialdehyde + Guanidine + Succinate + CO2 (R09785, EC 1.14.20.7)
  5-Hydroxy-L-arginine <=> Guanidine + L-Glutamate 5-semialdehyde (R10082, EC 1.14.20.7)
  Acetyl-CoA + L-Glutamate 5-semialdehyde <=> CoA + N-Acetyl-L-glutamate 5-semialdehyde (R12085, EC 2.3.1.271)
  L-Glutamate 5-semialdehyde + NADP+ + H2O <=> L-Glutamate + NADPH + H+ (R13148, EC 1.2.1.88)
  L-Glutamate <=> L-Glutamate 5-semialdehyde (R13554)

## Pathways
  Arginine and proline metabolism (map00330)
  Carbapenem biosynthesis (map00332)
  Metabolic pathways (map01100)
  Biosynthesis of secondary metabolites (map01110)
  Biosynthesis of amino acids (map01230)

## Modules
  Proline biosynthesis, glutamate => proline (M00015)
  Proline degradation, proline => glutamate (M00970)
  Proline metabolism (M00972)

## Cross-references
  PubChem: 4392
  ChEBI: 17232
  KNApSAcK: C00007475
  J-GLOBAL: J40.076I
